polyprenol diphosphate

SwissLipids class SLM:000782318.
Parent class: Prenol Lipids
Formula: (C5H8)n.C5H9O7P2
ChEBI: CHEBI:167056
Lipid structures in the class: 4